ANXA9 (Homo sapiens): relations recorded in Comparative Toxicogenomics Database
This database curates links between chemicals and genes. Its gene-to-gene pairs are inferred by rule, often only because both genes are linked to the same chemical, so the cited papers may not show a direct effect.

ANXA9 has its expression controlled by NOG [PMID 27188386]; PPARA [PMID 19710929].
ANXA9 has its state changed by ABCC1 [PMID 12018890, 23052202, 26598702]; AQP9 [PMID 15336539, 16968895, 19100828, 23563754, 25953102, 26598702]; CSF3 [PMID 22940758, 26598702]; SLC2A1 [PMID 17064664, 26598702].
ANXA9 is affected by 2,3,7,8-tetrachlorodibenzodioxine [PMID 23152189]; Arsenic [PMID 32525701]; Arsenic Trioxide [PMID 26598702]; Enterolactone [PMID 19167446]; Lactic Acid [PMID 30851411]; S-(1,2-dichlorovinyl)-L-cysteine [PMID 35811015]; aflatoxin B1 [PMID 20106945, 22100608]; alpha phellandrene [PMID 25075043]; amphotericin B [PMID 28534445]; aristolochic acid A [PMID 33212167]; benzo[a]pyrene [PMID 26238291, 27901495, 32234424]; cisplatin [PMID 27392435]; copper(II) sulfate [PMID 19549813]; coumestrol [PMID 19167446]; cyclosporin A [PMID 20106945, 25562108, 27989131]; dorsomorphin [PMID 27188386]; entinostat [PMID 26272509, 27188386]; ibuprofen [PMID 17070997]; mercury dibromide [PMID 27188386]; mono(2-ethylhexyl) phthalate [PMID 36695872]; nickel atom [PMID 24768652]; panobinostat [PMID 27188386]; paracetamol [PMID 29067470]; phenylmercury acetate [PMID 26272509, 27188386]; pirinixic acid [PMID 19710929].
ANXA9 is affected by poly(ethylene glycol) [PMID 24888373]; rofecoxib [PMID 17070997]; silicon dioxide [PMID 25895662]; sodium arsenite [PMID 34032870]; trichostatin A [PMID 24935251]; urethane [PMID 28818685]; valproic acid [PMID 23179753, 24383497, 25979313, 26272509, 27188386, 29154799 and 1 more].